Alitretinoin
Homo sapiens, Comparative Toxicogenomics Database, MeSH D000077556

Alitretinoin results in increased expression of mRNA:
- COL8A2, DUSP10, EMP1, FAM3C, G6PD, GDF15, GLUL, HBEGF, IGF1, IL1B, ITGA4, KRT15, KRT19, KRT7, LAMC3, LCN2, NEDD9, PIR, PLAT, S100A7, S100A9, SERPINA3, SOCS2, TACSTD2, TGFB1I1 (PMID 15982314)
- COL1A1, COL4A2, FOXA1, GATA6, IVL, KRT18, KRT8, MEIS1, MEIS2, MEOX1, MUC5AC, OLR1, PLAAT4, RARRES1 (PMID 17034753)
- CD38, CYP27A1, PADI4, TGM2 (PMID 15964820)
- GFAP, RARG, RBFOX3, S100B (PMID 36805303)
- CETP, LPL, SCARB1 (PMID 16142410)
- IL13, IL4, IL5 (PMID 17118196)
- RARA, RARB, RXRA (PMID 11139446)
- TNFRSF10A, TNFRSF10B, TNFSF10 (PMID 16449964)
- CGB3, CYP19A1 (PMID 15941851)
- CIITA, IRF1 (PMID 17229644)
- MITF, TYR (PMID 23489423)
- ABCC6 (PMID 17045963)
- ABCG1 (PMID 16730733)
- APOA2 (PMID 8668150)
- CCR3 (PMID 16712875)
- CRABP2 (PMID 11214822)
- CYP26A1 (PMID 16194896)
- CYP26C1 (PMID 14532297)
- CYP2B6 (PMID 31312845)
- DHRS9 (PMID 11304534)
- FAS (PMID 16712844)
- GPX2 (PMID 15623509)
- HGF (PMID 16192631)
- HSD17B1 (PMID 16513093)
- IGFBP3 (PMID 16760641)
- KLK10 (PMID 16800735)
- NKX3-1 (PMID 16763719)
- NRL (PMID 16854989)
- PCSK2 (PMID 15585599)
- PPARGC1A (PMID 16513826)
- SCD (PMID 11397803)
- SLC27A1 (PMID 10777552)
- SLC5A5 (PMID 16954431)
- VEGFA (PMID 16386082)

Alitretinoin results in decreased expression of mRNA:
- AIP, CBX3, CDKN1C, COL17A1, COL6A1, CXCL1, CYP27A1, CYP3A7, DSC1, DUSP11, EGFR, EIF4EBP2, FABP5, FASN, FASTK, FGF1, FLG, GBA1, GDF2, GRB7, GSTM1, HSD11B1, IL10RA, IL24, KRT1, KRT10, KRT14, KRT17, KRT5, KRT6A, KRT75, LAMA2, LAMA3, MFAP2, MMP10, NEFL, ODC1, PTGS1, PTGS2, RHOA, RHOB, RNF5, S100A1, S100A8, SERPINB2, SERPINB8, SERPINB9, SLC16A1, SOCS1, SPRR1B, SULT2A1, TGM1, THBS1, UVRAG, VEGFC (PMID 15982314)
- DCX, DIO1, DIO2, MAP2, NES, PAX6, SOX1, SOX2, SYP, TUBB3 (PMID 36805303)
- FN1, RXRG, SPP1 (PMID 11139446)
- IFNG, IL2, TNF (PMID 17118196)
- BGLAP (PMID 12898515)
- CCR2 (PMID 16712875)
- CYP4F11 (PMID 19812349)
- FAS (PMID 17034753)
- HGF (PMID 11223164)
- IVL (PMID 8853895)
- NR5A2 (PMID 16357189)
- PTHLH (PMID 16243370)
- RAB27A (PMID 16449964)
- VIM (PMID 31634547)
- WNT5B (PMID 15972578)

Alitretinoin results in decreased expression of protein:
- ANXA1, ANXA2, ANXA5, GAPDH, HNRNPA2B1, NME2, NPM1, PKM, VIM (PMID 28886987)
- CDH2, CHAT, FABP7, MAP2, NES, PAX6, TH (PMID 36805303)
- CCR7, CD1A, CD36, CD80 (PMID 17475839)
- IFNG, IL2, TNF (PMID 17118196)
- RARA, RARG, RXRA (PMID 15375546)
- FN1, SPP1 (PMID 11139446)
- BCL2 (PMID 12189556)
- CCND3 (PMID 16273314)
- CCR2 (PMID 16712875)
- CDKN1A (PMID 16340750)
- CYP4F11 (PMID 19812349)
- IGF1 (PMID 15994153)

Alitretinoin results in increased expression of protein:
- BCL2L11, CA2, CDKN1B (PMID 16340750)
- CCR7, CD83, CD86 (PMID 17475839)
- IL13, IL4, IL5 (PMID 17118196)
- IFNGR1, IRF1 (PMID 16085646)
- MAP2, NEFH (PMID 23500671)
- BAX (PMID 12189556)
- CASP3 (PMID 16109544)
- IGFBP3 (PMID 15994153)
- KLK10 (PMID 16800735)
- KRT19 (PMID 11214822)
- KRT7 (PMID 15982314)
- NKX3-1 (PMID 16763719)
- NRL (PMID 16854989)
- RARB (PMID 15375546)
- TGIF1 (PMID 16192631)
- TGM2 (PMID 15964820)
- TNFSF10 (PMID 16449964)
- TYR (PMID 23489423)

Alitretinoin results in increased activity of protein:
- RARG, RXRA (PMID 30639747)
- CASP8 (PMID 16449964)
- CYP3A4 (PMID 16632523)
- DIO3 (PMID 16935842)
- HSD17B1 (PMID 16513093)
- PPARG (PMID 15707588)
- RXRB (PMID 18207673)
- STS (PMID 16178010)
- TGM2 (PMID 9516142)

Alitretinoin results in increased expression of:
- BAX, CASP3 (PMID 16909596)
- IRF1 (PMID 16636311)

Alitretinoin binds to protein:
- RXRA (PMID 16258897)
- RXRB (PMID 11939783)
- RXRG (PMID 31195007)

Alitretinoin results in increased degradation of protein:
- RXRB, VDR (PMID 12898515)
- RXRA (PMID 17170071)

Alitretinoin results in decreased phosphorylation of protein:
- AKT1 (PMID 16340750)
- RB1 (PMID 16273314)

Alitretinoin results in increased phosphorylation of protein:
- CREB1 (PMID 16280361)
- MET (PMID 16192631)

Alitretinoin results in decreased expression of:
- BCL2 (PMID 16909596)

Alitretinoin affects the expression of mRNA:
- CDH1 (PMID 17034753)

Alitretinoin results in increased stability of protein:
- CDKN1B (PMID 11348869)

Alitretinoin results in decreased secretion of protein:
- HGF (PMID 11223164)

Alitretinoin results in increased secretion of protein:
- HGF (PMID 16192631)

Alitretinoin affects the expression of protein:
- NEFL (PMID 36805303)

Alitretinoin results in increased cleavage of protein:
- PARP1 (PMID 16449964)

Alitretinoin affects the localization of protein:
- RXRA (PMID 17170071)

Alitretinoin results in increased ubiquitination of protein:
- RXRA (PMID 17170071)

Alitretinoin results in decreased activity of protein:
- TGFB1 (PMID 16192631)

Alitretinoin affects the activity of protein:
- VDR (PMID 16936639)

Interactions in context:
- [22-hydroxycholesterol co-treated with Alitretinoin] results in increased expression of ABCA1 protein (PMID 17478430)
- [25-hydroxycholesterol co-treated with Alitretinoin] results in increased expression of ABCA1 protein (PMID 16023994)
- [Alitretinoin co-treated with 22-hydroxycholesterol] results in increased expression of ABCA1 mRNA (PMID 16184197)
- [Alitretinoin co-treated with 22-hydroxycholesterol] results in increased expression of ABCA1 protein (PMID 16184197)
- Arsenic Trioxide inhibits the reaction [[Alitretinoin co-treated with 22-hydroxycholesterol] results in increased expression of ABCA1 mRNA] (PMID 16184197)
- Arsenic Trioxide inhibits the reaction [[Alitretinoin co-treated with 22-hydroxycholesterol] results in increased expression of ABCA1 protein] (PMID 16184197)
- RARA protein promotes the reaction [Alitretinoin results in increased expression of ABCC6 mRNA] (PMID 17045963)
- [T0901317 co-treated with Alitretinoin] results in increased expression of ABCG1 mRNA (PMID 16024918)
- [25-hydroxycholesterol co-treated with Alitretinoin] results in decreased expression of ADIPOR1 mRNA (PMID 16023994)
- RXRA promotes the reaction [Alitretinoin results in increased expression of APOA2 mRNA] (PMID 8668150)
- Alitretinoin inhibits the reaction [Flurbiprofen results in decreased secretion of APP protein] (PMID 19659691)
- seocalcitol inhibits the reaction [Alitretinoin results in increased expression of BAX protein] (PMID 16340750)
- BCL2 protein results in decreased susceptibility to Alitretinoin (PMID 12189556)
- seocalcitol inhibits the reaction [Alitretinoin results in increased expression of BCL2L11 protein] (PMID 16340750)
- Alitretinoin promotes the reaction [Calcitriol results in increased expression of BGLAP mRNA] (PMID 12898515)
- Alitretinoin promotes the reaction [Calcitriol results in increased secretion of BGLAP protein] (PMID 12898515)
- Alitretinoin promotes the reaction [KH 1060 results in increased expression of BGLAP mRNA] (PMID 12898515)
- Alitretinoin promotes the reaction [KH 1060 results in increased secretion of BGLAP protein] (PMID 12898515)
- Alitretinoin promotes the reaction [RXRB protein binds to BGLAP gene] (PMID 12898515)
- Alitretinoin promotes the reaction [VDR protein binds to BGLAP gene] (PMID 12898515)
- [Calcitriol co-treated with Alitretinoin] results in increased expression of BGLAP mRNA (PMID 12898515)
- [Calcitriol co-treated with Alitretinoin] results in increased secretion of BGLAP protein (PMID 12898515)
- [KH 1060 co-treated with Alitretinoin] results in increased expression of BGLAP mRNA (PMID 12898515)
- [KH 1060 co-treated with Alitretinoin] results in increased secretion of BGLAP protein (PMID 12898515)
- [Alitretinoin co-treated with seocalcitol] results in increased expression of CA2 protein (PMID 16340750)
- [22-hydroxycholesterol co-treated with Alitretinoin] inhibits the reaction [IFNG promotes the reaction [STAT1 protein binds to CCL2 promoter]] (PMID 21268089)
- Alitretinoin inhibits the reaction [[[PDGFB protein binds to PDGFB protein] which co-treated with INS protein] results in increased expression of CCNA2 protein] (PMID 11348869)
- 4-(4-fluorophenyl)-2-(4-hydroxyphenyl)-5-(4-pyridyl)imidazole inhibits the reaction [Alitretinoin results in decreased expression of CCR2 mRNA] (PMID 16712875)
- 2-chloro-5-nitrobenzanilide inhibits the reaction [Alitretinoin results in decreased expression of CD1A protein] (PMID 17475839)
- [Alitretinoin co-treated with Rosiglitazone] results in decreased expression of CD1A protein (PMID 17475839)
- HX 630 inhibits the reaction [Alitretinoin results in decreased expression of CD1A protein] (PMID 17475839)
- 2-chloro-5-nitrobenzanilide inhibits the reaction [Alitretinoin results in decreased expression of CD36 protein] (PMID 17475839)
- [Alitretinoin co-treated with Rosiglitazone] results in increased expression of CD36 protein (PMID 17475839)
- HX 630 inhibits the reaction [Alitretinoin results in decreased expression of CD36 protein] (PMID 17475839)
- Dimethyl Sulfoxide promotes the reaction [Alitretinoin results in increased expression of CD38 mRNA] (PMID 15964820)
- periodate-oxidized adenosine inhibits the reaction [Dimethyl Sulfoxide promotes the reaction [Alitretinoin results in increased expression of CD38 mRNA]] (PMID 15964820)
- 2-chloro-5-nitrobenzanilide inhibits the reaction [Alitretinoin results in decreased expression of CD80 protein] (PMID 17475839)
- [Alitretinoin co-treated with Rosiglitazone] results in decreased expression of CD80 protein (PMID 17475839)
- HX 630 inhibits the reaction [Alitretinoin results in decreased expression of CD80 protein] (PMID 17475839)
- 2-chloro-5-nitrobenzanilide inhibits the reaction [Alitretinoin results in increased expression of CD86 protein] (PMID 17475839)
- [Alitretinoin co-treated with Rosiglitazone] results in increased expression of CD86 protein (PMID 17475839)
- HX 630 inhibits the reaction [Alitretinoin results in increased expression of CD86 protein] (PMID 17475839)
- Alitretinoin inhibits the reaction [[[PDGFB protein binds to PDGFB protein] which co-treated with INS protein] results in decreased expression of CDKN1B protein] (PMID 11348869)
- seocalcitol inhibits the reaction [Alitretinoin results in increased expression of CDKN1B protein] (PMID 16340750)
- [Alitretinoin co-treated with 22-hydroxycholesterol] results in increased expression of CETP mRNA (PMID 16142410)
- [Alitretinoin co-treated with T0901317] results in increased expression of CETP mRNA (PMID 16142410)
- CRABP1 protein results in decreased susceptibility to Alitretinoin (PMID 16254461)
- [Alitretinoin binds to and results in increased activity of RXRA protein] which results in increased expression of CYP19A1 protein (PMID 15941851)
- Alitretinoin inhibits the reaction [NR5A2 protein promotes the reaction [[Colforsin co-treated with Tetradecanoylphorbol Acetate] results in increased expression of CYP19A1 mRNA]] (PMID 16357189)
- Alitretinoin inhibits the reaction [NR5A2 protein results in increased expression of CYP19A1 mRNA] (PMID 16357189)
- Alitretinoin inhibits the reaction [CYP26C1 protein binds to and results in increased metabolism of Tretinoin] (PMID 21906690)
- CYP26C1 protein binds to and results in increased metabolism of Alitretinoin (PMID 21906690)
- CYP26C1 results in increased metabolism of Alitretinoin (PMID 14532297)
- Ketoconazole inhibits the reaction [CYP26C1 protein results in increased metabolism of Alitretinoin] (PMID 21906690)
- Dimethyl Sulfoxide promotes the reaction [Alitretinoin results in increased expression of CYP27A1 mRNA] (PMID 15964820)
- periodate-oxidized adenosine inhibits the reaction [Dimethyl Sulfoxide promotes the reaction [Alitretinoin results in increased expression of CYP27A1 mRNA]] (PMID 15964820)
- RXRA protein affects the reaction [Alitretinoin results in increased expression of CYP2B6 mRNA] (PMID 31312845)
- 1,4-bis(2-(3,5-dichloropyridyloxy))benzene promotes the reaction [Alitretinoin promotes the reaction [[RXRA protein binds to NR1I3 protein] which binds to CYP3A4 promoter]] (PMID 19686701)
- Alitretinoin promotes the reaction [1,4-bis(2-(3,5-dichloropyridyloxy))benzene promotes the reaction [[RXRA protein binds to NR1I3 protein] which binds to CYP3A4 promoter]] (PMID 19686701)
- Alitretinoin promotes the reaction [[RXRA protein binds to NR1I2 protein] which results in increased expression of CYP3A4 mRNA] (PMID 16632523)
- Alitretinoin promotes the reaction [[RXRA protein binds to NR1I3 protein] which binds to CYP3A4 promoter] (PMID 19686701)
- Alitretinoin inhibits the reaction [TNF protein results in increased expression of CYP4F11 mRNA] (PMID 19812349)
- [Arsenicals co-treated with Alitretinoin] results in increased expression of DNMT1 mRNA (PMID 34303791)
- [Arsenicals co-treated with Poly I-C co-treated with Alitretinoin] results in increased expression of DNMT1 mRNA (PMID 34303791)
- [Arsenicals co-treated with Alitretinoin] results in increased expression of DNMT3A mRNA (PMID 34303791)
- [Arsenicals co-treated with Poly I-C co-treated with Alitretinoin] results in increased expression of DNMT3A mRNA (PMID 34303791)
- Alitretinoin inhibits the reaction [Paclitaxel results in increased expression of ESR1 mRNA] (PMID 19340624)
- Alitretinoin inhibits the reaction [Paclitaxel results in increased expression of ESR2 mRNA] (PMID 19340624)
- [Alitretinoin co-treated with Dimethyl Sulfoxide] promotes the reaction [H3-4 protein modified form binds to TGM2 gene] (PMID 15964820)
- Dimethyl Sulfoxide promotes the reaction [Alitretinoin results in increased acetylation of H3-4 protein] (PMID 15964820)
- [Alitretinoin co-treated with Dimethyl Sulfoxide] promotes the reaction [H4C16 protein modified form binds to TGM2 gene] (PMID 15964820)
- [Dimethyl Sulfoxide co-treated with Alitretinoin] results in increased methylation of H4C16 protein (PMID 15964820)
- Dimethyl Sulfoxide promotes the reaction [Alitretinoin results in increased acetylation of H4C16 protein] (PMID 15964820)
- periodate-oxidized adenosine inhibits the reaction [Dimethyl Sulfoxide promotes the reaction [Alitretinoin results in increased acetylation of H4C16 protein]] (PMID 15964820)
- Alitretinoin inhibits the reaction [Dimethylformamide results in decreased expression of HMOX1 protein] (PMID 31875996)
- [22-hydroxycholesterol co-treated with Alitretinoin] inhibits the reaction [IFNG results in increased expression of STAT1 mRNA] (PMID 21268089)
- Alitretinoin inhibits the reaction [IFNG results in increased expression of NR1H3 mRNA] (PMID 21268089)
- Alitretinoin inhibits the reaction [IFNG results in increased phosphorylation of and results in increased localization of STAT1 protein] (PMID 21268089)
- [Alitretinoin binds to RARB protein] which binds to IGFBP3 promoter (PMID 16760641)
- Alitretinoin inhibits the reaction [Lipopolysaccharides results in increased secretion of [IL12A protein binds to IL12B protein]] (PMID 17475839)
- Alitretinoin results in decreased expression of [IL12A protein binds to IL12B protein] (PMID 17118196)
- Alitretinoin promotes the reaction [Tetradecanoylphorbol Acetate results in increased secretion of IL2 protein] (PMID 12421932)
- Alitretinoin inhibits the reaction [[[PDGFB protein binds to PDGFB protein] which co-treated with INS protein] results in increased phosphorylation of RB1 protein] (PMID 11348869)
- Dimethyl Sulfoxide promotes the reaction [Alitretinoin results in increased expression of ITGAM protein] (PMID 15964820)
- Vitamin D promotes the reaction [Alitretinoin results in increased expression of ITGAM protein] (PMID 15964820)
- Dimethyl Sulfoxide promotes the reaction [Alitretinoin results in increased expression of ITGAX protein] (PMID 15964820)
- Vitamin D promotes the reaction [Alitretinoin results in increased expression of ITGAX protein] (PMID 15964820)
- Dimethyl Sulfoxide promotes the reaction [Alitretinoin results in increased expression of ITGB2 protein] (PMID 15964820)
- [Alitretinoin co-treated with Tretinoin co-treated with Calcitriol] results in increased expression of JUN protein (PMID 8950452)
- Alitretinoin inhibits the reaction [TNF protein results in increased phosphorylation of JUN protein] (PMID 19812349)
- [Alitretinoin co-treated with 22-hydroxycholesterol] results in increased expression of LPL mRNA (PMID 16142410)
- [Alitretinoin co-treated with T0901317] results in increased expression of LPL mRNA (PMID 16142410)
- [Arsenicals co-treated with Alitretinoin] results in decreased expression of MIR148B mRNA (PMID 34303791)
- [Arsenicals co-treated with Alitretinoin] results in decreased expression of MIR152 mRNA (PMID 34303791)
- [Arsenicals co-treated with Poly I-C co-treated with Alitretinoin] results in decreased expression of MIR152 mRNA (PMID 34303791)
- [Arsenicals co-treated with Alitretinoin] results in increased expression of MIR29C mRNA (PMID 34303791)
- [Arsenicals co-treated with Poly I-C co-treated with Alitretinoin] results in decreased expression of MIR29C mRNA (PMID 34303791)
- [1,4-bis(2-(3,5-dichloropyridyloxy))benzene co-treated with Alitretinoin] promotes the reaction [[NR1I3 protein binds to RXRA protein] which binds to NCOA1 protein] (PMID 17223708)
- [Alitretinoin co-treated with NCOA1 protein] results in increased activity of RXRB protein (PMID 22227104)
- Alitretinoin promotes the reaction [[NR1I3 protein binds to RXRA protein] which binds to NCOA1 protein] (PMID 17223708)
- Alitretinoin inhibits the reaction [Dimethylformamide results in decreased activity of NFE2L2 protein] (PMID 31875996)
- Alitretinoin inhibits the reaction [Dimethylformamide results in decreased expression of NQO1 protein] (PMID 31875996)
- [Alitretinoin co-treated with 22-hydroxycholesterol] affects the localization of NR1H2 protein (PMID 16888799)
- [Alitretinoin co-treated with 22-hydroxycholesterol] affects the localization of NR1H3 protein (PMID 16888799)
- Alitretinoin binds to and results in increased activity of NR1I3 protein alternative form (PMID 31312845)
- Dimethyl Sulfoxide promotes the reaction [Alitretinoin results in increased expression of PADI4 mRNA] (PMID 15964820)
- [pirinixic acid co-treated with Alitretinoin co-treated with PPARA protein co-treated with RXRA protein] results in decreased expression of UGDH mRNA (PMID 16292757)
- benzyloxycarbonylleucyl-leucyl-leucine aldehyde promotes the reaction [Alitretinoin results in increased activity of PPARG protein] (PMID 15707588)
- MG 262 promotes the reaction [Alitretinoin results in increased activity of PPARG protein] (PMID 15707588)
- Alitretinoin promotes the reaction [RARA protein binds to PRAME protein] (PMID 16179254)
- [Alitretinoin co-treated with RXRA protein] results in increased expression of PSG5 mRNA (PMID 17475324)
- [Alitretinoin results in increased activity of RXRA protein] which binds to PSG5 promoter (PMID 17475324)
- Alitretinoin promotes the reaction [Calcitriol results in decreased expression of PTHLH mRNA] (PMID 16243370)
- RAB27A gene mutant form results in decreased susceptibility to Alitretinoin (PMID 16449964)
- Alitretinoin binds to and results in increased activity of RARA protein (PMID 18180267)
- Alitretinoin binds to and results in increased activity of RARB protein (PMID 18180267)
- [Arsenicals co-treated with Alitretinoin] affects the expression of RARB mRNA (PMID 34303791)
- [Arsenicals co-treated with Alitretinoin] results in decreased expression of RARB protein (PMID 34303791)
- [Arsenicals co-treated with Poly I-C co-treated with Alitretinoin] results in decreased expression of RARB mRNA (PMID 34303791)
- [Arsenicals co-treated with Poly I-C co-treated with Alitretinoin] results in decreased expression of RARB protein (PMID 34303791)
- Alitretinoin binds to and results in increased activity of RARG protein (PMID 15615532, 18180267)
- Alitretinoin analog binds to and results in increased activity of RXRA protein (PMID 16946489)
- Alitretinoin binds to and affects the activity of RXRA protein (PMID 15941851)
- Alitretinoin binds to and results in increased activity of RXRA protein (PMID 15866424, 16946489)
- [Alitretinoin co-treated with benzyloxycarbonylleucyl-leucyl-leucine aldehyde] affects the localization of RXRA protein (PMID 17170071)
- [Alitretinoin co-treated with Calcitriol] results in increased stability of [RXRA protein binds to VDR protein] (PMID 16204233)
- Alitretinoin inhibits the reaction [Dimethylformamide results in decreased degradation of RXRA protein] (PMID 31875996)
- Alitretinoin inhibits the reaction [triphenyltin hydroxide binds to RXRA protein] (PMID 15941851)
- benzyloxycarbonylleucyl-leucyl-leucine aldehyde inhibits the reaction [Alitretinoin results in increased degradation of RXRA protein] (PMID 17170071)
- Flurbiprofen inhibits the reaction [Alitretinoin binds to RXRA protein] (PMID 19659691)
- RXRA protein binds to Alitretinoin (PMID 16460010)
- tributyltin inhibits the reaction [Alitretinoin binds to RXRA protein] (PMID 15941851)
- triphenylarsine inhibits the reaction [Alitretinoin binds to RXRA protein] (PMID 27725436)
- triphenyl bismuth inhibits the reaction [Alitretinoin binds to RXRA protein] (PMID 27725436)
- triphenyltin chloride inhibits the reaction [Alitretinoin binds to RXRA protein] (PMID 15941851)
- triphenyltin hydroxide inhibits the reaction [Alitretinoin binds to RXRA protein] (PMID 15941851)
- 2,4,6-trichlorophenol inhibits the reaction [Alitretinoin binds to and results in increased activity of RXRB protein] (PMID 27565853)
- Alitretinoin binds to and affects the activity of RXRB protein (PMID 15941851)
- bisphenol A analog inhibits the reaction [Alitretinoin binds to and results in increased activity of RXRB protein] (PMID 27565853)
- bisphenol A inhibits the reaction [Alitretinoin binds to and results in increased activity of RXRB protein] (PMID 27565853)
- tetrachlorodian inhibits the reaction [Alitretinoin binds to and results in increased activity of RXRB protein] (PMID 27565853)
- Alitretinoin binds to and affects the activity of RXRG protein (PMID 15941851)
- Alitretinoin promotes the reaction [Fenofibrate results in decreased expression of SEMA6B mRNA] (PMID 16525649)
- Alitretinoin promotes the reaction [Fenofibrate results in decreased expression of SEMA6B protein] (PMID 16525649)
- Alitretinoin promotes the reaction [Troglitazone results in decreased expression of SEMA6B mRNA] (PMID 16525649)
- Alitretinoin promotes the reaction [Troglitazone results in decreased expression of SEMA6B protein] (PMID 16525649)
- Alitretinoin inhibits the reaction [TGFB1 protein results in increased expression of SERPINE1 protein] (PMID 16192631)
- [22-hydroxycholesterol co-treated with Alitretinoin] inhibits the reaction [Arsenic Trioxide results in decreased expression of SREBF1 protein] (PMID 27622732)
- Alitretinoin results in increased phosphorylation of and results in increased activity of STAT1 protein (PMID 16085646)
- Dimethyl Sulfoxide promotes the reaction [Alitretinoin results in increased expression of TGM2 mRNA] (PMID 15964820)
- Dimethyl Sulfoxide promotes the reaction [Alitretinoin results in increased expression of TGM2 protein] (PMID 15964820)
- periodate-oxidized adenosine inhibits the reaction [Alitretinoin results in increased expression of TGM2 mRNA] (PMID 15964820)
- periodate-oxidized adenosine inhibits the reaction [Dimethyl Sulfoxide promotes the reaction [Alitretinoin results in increased expression of TGM2 mRNA]] (PMID 15964820)
- Vitamin D promotes the reaction [Alitretinoin results in increased expression of TGM2 mRNA] (PMID 15964820)
- [Tretinoin co-treated with Alitretinoin] results in decreased expression of VIM mRNA (PMID 31634547)
- Tretinoin promotes the reaction [Alitretinoin results in decreased expression of VIM protein] (PMID 31634547)
- Alitretinoin inhibits the reaction [GW 4064 results in increased expression of VIPR1] (PMID 16037943)

Effects on cell and tissue processes:
- Alitretinoin promotes the reaction [Arsenic Trioxide results in increased apoptotic process], in HL-60 Cells (PMID 11775865)
- Alitretinoin promotes the reaction [Cisplatin results in increased apoptotic process], in Pancreas, Cell Line, Tumor (PMID 11590323)
- Alitretinoin promotes the reaction [Gemcitabine results in increased apoptotic process], in Pancreas, Cell Line, Tumor (PMID 11590323)
- Alitretinoin results in decreased apoptotic process, in T-Lymphocytes, Cells, Cultured (PMID 14978018)
- Alitretinoin results in increased apoptotic process, in Pancreas, Cell Line, Tumor (PMID 10901377)
- CB 1093 inhibits the reaction [Alitretinoin results in increased apoptotic process], in Pancreas, Cell Line, Tumor (PMID 10901377)
- seocalcitol inhibits the reaction [Alitretinoin results in increased apoptotic process], in Pancreas, Cell Line, Tumor (PMID 10901377)
- Alitretinoin results in decreased cell cycle, in Pancreas, Cell Line, Tumor (PMID 10901377)
- Alitretinoin results in increased cell differentiation, in Muscles, Cell Line, Tumor (PMID 16283617)
- [Alitretinoin co-treated with Tretinoin co-treated with Calcitriol] results in increased cell population proliferation, in Keratinocytes, Cells, Cultured (PMID 8950452)
- [Alitretinoin co-treated with Tretinoin] results in increased cell population proliferation, in Keratinocytes, Cells, Cultured (PMID 8950452)
- Alitretinoin promotes the reaction [Cisplatin results in decreased cell population proliferation], in Pancreas, Cell Line, Tumor (PMID 11590323)
- Alitretinoin promotes the reaction [Gemcitabine results in decreased cell population proliferation], in Pancreas, Cell Line, Tumor (PMID 11590323)
- Alitretinoin promotes the reaction [Tetradecanoylphorbol Acetate results in increased cell population proliferation], in T-Lymphocytes, Cells, Cultured (PMID 12421932)
- Alitretinoin results in decreased cell population proliferation, in Pancreas, Cell Line, Tumor (PMID 10901377)
- Alitretinoin results in decreased cell population proliferation, in Muscles, Cell Line, Tumor (PMID 16283617)
- Alitretinoin results in decreased cell population proliferation, in Keratinocytes, Cell Line (PMID 11214822)
- Alitretinoin results in increased cell population proliferation, in Keratinocytes, Cells, Cultured (PMID 8950452)
- [22-hydroxycholesterol co-treated with Alitretinoin] promotes the reaction [APOA1 protein results in increased cholesterol efflux], in Fetus, Astrocytes, Cells, Cultured (PMID 17478430)
- [22-hydroxycholesterol co-treated with Alitretinoin] results in increased cholesterol efflux, in Fetus, Astrocytes, Cells, Cultured (PMID 17478430)
- Alitretinoin results in decreased L-cystine transport, in Induced Pluripotent Stem Cells, Cells, Cultured (PMID 28746836)
- [Alitretinoin results in decreased L-cystine transport] which results in decreased import of Cystine, in Induced Pluripotent Stem Cells, Cells, Cultured (PMID 28746836)
- [[Alitretinoin results in decreased L-cystine transport] which results in decreased import of Cystine] which results in increased abundance of Cystine, in Induced Pluripotent Stem Cells, Extracellular Fluid (PMID 28746836)
- Ro 41-5253 inhibits the reaction [Alitretinoin results in decreased L-cystine transport], in Induced Pluripotent Stem Cells, Cells, Cultured (PMID 28746836)
- Ro 41-5253 inhibits the reaction [[Alitretinoin results in decreased L-cystine transport] which results in decreased import of Cystine], in Induced Pluripotent Stem Cells, Cells, Cultured (PMID 28746836)
- Ro 41-5253 inhibits the reaction [[[Alitretinoin results in decreased L-cystine transport] which results in decreased import of Cystine] which results in increased abundance of Cystine], in Induced Pluripotent Stem Cells, Extracellular Fluid (PMID 28746836)
- Alitretinoin affects lung epithelial cell differentiation, in Bronchi, Epithelial Cells, Cells, Cultured (PMID 8853895)
- Alitretinoin results in increased melanin biosynthetic process, in Skin, Cell Line, Tumor (PMID 23489423)
- Alitretinoin results in decreased neuron projection arborization, in Neural Stem Cells, Cell Line (PMID 36805303)
- Alitretinoin results in decreased ornithine catabolic process, in Induced Pluripotent Stem Cells, Cells, Cultured (PMID 28746836)
- Alitretinoin inhibits the reaction [Dimethylformamide results in increased positive regulation of apoptotic process], in Liver, Cell Line (PMID 31875996)
- Alitretinoin results in decreased positive regulation of DNA-binding transcription factor activity, in Bronchi, Epithelial Cells, Cells, Cultured (PMID 8853895)
- Alitretinoin inhibits the reaction [[[PDGFB protein binds to PDGFB protein] which co-treated with INS protein] results in increased positive regulation of DNA biosynthetic process], in Coronary Vessels, Muscle, Smooth, Vascular, Cells, Cultured (PMID 11348869)
- [Alitretinoin results in increased activity of RARG protein] which results in increased positive regulation of DNA-templated transcription, in COS Cells (PMID 30639747)
- [Alitretinoin results in increased activity of RXRA protein] which results in increased positive regulation of DNA-templated transcription, in COS Cells (PMID 30639747)
- Alitretinoin inhibits the reaction [[[PDGFB protein binds to PDGFB protein] which co-treated with INS protein] results in increased positive regulation of G1/S transition of mitotic cell cycle], in Coronary Vessels, Muscle, Smooth, Vascular, Cells, Cultured (PMID 11348869)
- Alitretinoin inhibits the reaction [Dimethylformamide results in increased positive regulation of reactive oxygen species biosynthetic process], in Liver, Cell Line (PMID 31875996)
- Alitretinoin results in increased positive regulation of retinoic acid receptor signaling pathway, in Bronchi, Epithelial Cells, Cells, Cultured (PMID 8853895)
